Pathway figure: Pathogenesis and Clinical Features of the Acute Hepatic Porphyrias (AHPs)
Paper: Pathogenesis and Clinical Features of the Acute Hepatic Porphyrias (AHPs). Herbert L. Bonkovsky, et al. Mol Genet Metab. ;128(3):213-218. PMC6754303, F2
Text mining of the figure suggests these Homo sapiens genes: HMOX1, ALAS1, FECH, HMBS

Caption: Key roles are played by ALA Synthase-1 [ALAS1], heme oxygenase-1 [HMOX1], nuclear receptors [NRs], and hydroxymethylbilane [HMB] synthase [HMBS]. Heme itself downregulates several steps in the synthetic pathway, especially ALAS1, as shown in the figure, by down-regulating transcription (minus sign, −), up-regulating mRNA breakdown (plus sign, +), blocking uptake into mitochondria (−), and increasing Lon peptidase 1 breakdown of the mature mitochondrial enzyme (+). Heme up-regulates HMOX1 (+), mainly by increasing its transcription through binding to Bach1, a b-zip protein that binds DNA, and a tonic repressor of HMOX1. HMBS is present in relatively low amounts, compared to other enzymes in the biosynthetic pathway down-stream of ALAS1, and HMBS becomes rate-controlling for heme synthesis when ALAS1 is induced. 50% deficiency of HMBS, the defect in acute intermittent porphyria (AIP), can lead to critical deficiency of heme and uncontrolled induction of ALAS1. Such induction may also occur, albeit less often and less severely, when there are inherited or acquired defects in coproporphyrinogen oxidase (CPOX) or protoporphyrinogen oxidase (PPOX). Heme administered intravenously is taken up by hepatocytes, and can replete heme pools rapidly and transiently down-regulate ALAS1 and correct the defects caused by HMBS, CPOX, or PPOX deficiency.[Other abbreviations: BVR, biliverdin reductase; CO, carbon monoxide; Copro’gen, coproporphyrinogen III; Gly, glycine; PBG, porphobilinogen; Proto’gen, protoporphyrinogen IX; Succ CoA, succinyl coenzyme A; UROD, uroporphyrinogen decarboxylase; Uro’gen, uroporphyrinogen]
